# FMN - Clostridia-2

Organism: Clostridia-2
Source: RegPrecise 3
Regulator type: RNA regulatory element
Genomes: Clostridium difficile 630 (6 genes); Clostridium bartlettii DSM 16795 (6 genes); Clostridium hiranonis DSM 13275 (5 genes)

Regulated gene orthologs, most conserved first:
- ribU (Substrate-specific component RibU of riboflavin ECF transporter): 3 of 3 genomes (CD0147, CLOBAR_00719, CLOHIR_01113)
- ribD (Diaminohydroxyphosphoribosylaminopyrimidine deaminase (EC 3.5.4.26) / 5-amino-6-(5-phosphoribosylamino)uracil reductase (EC 1.1.1.193)): 3 of 3 genomes (CD1700, CLOBAR_00909, CLOHIR_00483)
- ribE (Riboflavin synthase alpha chain (EC 2.5.1.9)): 3 of 3 genomes (CD1699, CLOBAR_00908, CLOHIR_00484)
- ribBA (3,4-dihydroxy-2-butanone 4-phosphate synthase / GTP cyclohydrolase II (EC 3.5.4.25)): 3 of 3 genomes (CD1698, CLOBAR_00907, CLOHIR_00485)
- ribH (6,7-dimethyl-8-ribityllumazine synthase (EC 2.5.1.9)): 3 of 3 genomes (CD1697, CLOBAR_00906, CLOHIR_00486)
- ribZ (Riboflavin transporter, COG2814 family): 1 of 3 genomes (CD3299)
- xylB (Sugar (pentulose and hexulose) kinases): 1 of 3 genomes (CLOBAR_00632)

Biological process: Riboflavin biosynthesis
Effector: Flavin mononucleotide
Regulator family: RF00050
